an N-acylsphing-4-enine (cpd39930) in ModelSEED biochemistry

formula C19H36NO3R, charge 0; SMILES *C(=O)N[C@@H](CO)[C@H](O)/C=C/CCCCCCCCCCCCC

Synonyms: N-[(2S,3R,4E)-1,3-dihydroxyoctadec-4-en-2-yl]alkanamide; N-acylsphingosines; ceramide; ceramide d18:1(4c)

ChEBI 52639

Formed in:
- H2O + Glucocerebroside <=> D-Glucose + an N-acylsphing-4-enine (rxn48820)
- H2O + Cerebroside <=> Galactose + an N-acylsphing-4-enine (rxn48899)
- H2O + Sphingomyelin <=> H+ + Phosphocholine + an N-acylsphing-4-enine (rxn49269)
- Sphingoid + C26-CoA <=> CoA + H+ + an N-acylsphing-4-enine (rxn49571)
- H2O + Ceramide phosphate <=> Phosphate + an N-acylsphing-4-enine (rxn50232)
- H2O [inside] + ATP [inside] + an N-acylsphing-4-enine [inside] => ADP [inside] + Phosphate [inside] + H+ [inside] + an N-acylsphing-4-enine [outside] (rxn50915)
- Sphingomyelin + 1-(9Z-octadecenoyl)-2-acyl-sn-3-glycerol <=> an N-acylsphing-4-enine + a 1-(9Z-octadecenoyl)-2-acyl-sn-glycero-3-phosphocholine (rxn51705)
- Sphingoid + 1-O-alkyl-2-acyl-sn-glycero-3-phosphocholine <=> H+ + 1-Alkyl-sn-glycero-3-phosphocholine + an N-acylsphing-4-enine (rxn51955)
- O2 + 2 H+ + an N-acylsphinganine + 2 Fe(II)-[cytochrome b5] <=> 2 H2O + an N-acylsphing-4-enine + 2 Fe(III)-[cytochrome b5] (rxn52305)
- Cholesterol + Glucocerebroside <=> Cholesteryl-beta-D-glucoside + an N-acylsphing-4-enine (rxn54439)
- Cholesterol + Cerebroside <=> cholesteryl 3-beta-D-galactoside + an N-acylsphing-4-enine (rxn56883)
- Cholesterol + a beta-D-xylosyl-(1<->1')-N-acylsphing-4-enine <=> cholesteryl 3-beta-D-xyloside + an N-acylsphing-4-enine (rxn56884)
Consumed in:
- UDP-glucose + an N-acylsphing-4-enine <=> UDP + H+ + Glucocerebroside (rxn48732)
- UDP-D-galactopyranose + an N-acylsphing-4-enine <=> UDP + H+ + Cerebroside (rxn48807)
- CDPcholine + an N-acylsphing-4-enine <=> CMP + H+ + Sphingomyelin (rxn49050)
- ATP + an N-acylsphing-4-enine <=> ADP + H+ + Ceramide phosphate (rxn49172)
- an N-acylsphing-4-enine + a 1,2-diacyl-sn-glycero-3-phosphocholine <=> Sphingomyelin + a 1,2-diacyl-sn-glycerol (rxn49223)
- H2O + H+ + an N-acylsphing-4-enine <=> Carboxylic acid + Sphingoid (rxn49374)
- an N-acylsphing-4-enine + a 1,2-diacyl-sn-glycero-3-phosphoethanolamine <=> Ceramide phosphoethanolamine + a 1,2-diacyl-sn-glycerol (rxn50464)
- 1-Hexadecanoyl-2-(9Z-octadecenoyl)-sn-glycero-3-phosphoethanolamine + an N-acylsphing-4-enine <=> Ceramide phosphoethanolamine + 1-Hexadecanoyl-2-(9Z-octadecenoyl)-sn-glycerol (rxn51391)
- Lecithin + an N-acylsphing-4-enine <=> Sphingomyelin + a 1,2-diacylglycerol (rxn51392)
- 1,2-dihexadecanoyl-sn-glycero-3-phosphocholine + an N-acylsphing-4-enine <=> Sphingomyelin + 1,2-dipalmitoylglycerol (rxn51706)
- dTDPglucose + an N-acylsphing-4-enine <=> H+ + dTDP + Glucocerebroside (rxn51718)
- an N-acylsphing-4-enine + a 1,2-diacyl-sn-glycero-3-phosphocholine <=> a 1-acyl-sn-glycero-3-phosphocholine + a 1-O-acyl-N-acylsphing-4-enine (rxn51921)
- CDPethanolamine + an N-acylsphing-4-enine <=> CMP + H+ + Ceramide phosphoethanolamine (rxn52176)
- O2 + 2 H+ + an N-acylsphing-4-enine + 2 Fe(II)-[cytochrome b5] <=> 2 H2O + Sphinga-4E-8E-dienine-Ceramides + 2 Fe(III)-[cytochrome b5] (rxn52247)
- UDP-D-galactopyranose + an N-acylsphing-4-enine <=> UDP + H+ + N-acyl-D-galactosylsphing-4-enine (rxn52822)
- O2 + 2 H+ + an N-acylsphing-4-enine + 2 Fe(II)-[cytochrome b5] <=> 2 H2O + an N-acyl-sphinga-4E,14Z-dienine + 2 Fe(III)-[cytochrome b5] (rxn55564)
- UDP-xylose + an N-acylsphing-4-enine <=> UDP + H+ + a beta-D-xylosyl-(1<->1')-N-acylsphing-4-enine (rxn56885)